Tcaf2 (MGI:MGI:2385258)
GO-CAM causal activity model. Organism: Mus musculus.

Annotated activities:
- Tcaf2 acts causally upstream of or within hematopoietic progenitor cell differentiation [genetic interaction: PMID 24029230]
- Tcaf2 has transmembrane transporter binding [sequence orthology: PMID 25559186]
Other statements:
- Tcaf2 (located in plasma membrane) [sequence orthology: PMID 25559186]